Text mining of the figure suggests these Homo sapiens genes: ATM, MDM2, BAX, MDM4, BID, BRCA1, RAD51

Caption: The structure of p53 and its downstream effects. (A) The various domains of p53 protein are shown in a linear format to simplify visualization. (B) p53 protein is inhibited by its binding to MDM2 and MDM4, which are released by cellular stress to functionalize p53 and transactivate target genes to regulate cellular functions, such as cell cycle arrest, apoptosis, and feedback inhibition. (C) Cisplatin and oxaliplatin have different mechanisms of action and, thereby, differentially upregulate the p53/p21 pathway, which in turn differentially transrepresses BRCA1 and Rad51, inhibits the G1 phase of the cell cycle, and induces apoptosis, as indicated by the bold lines for robust effects, light lines for weak effects, and intermediate lines for moderate/strong effects (modified from [14])
Paper: The Enigmatic Tumor Suppressor p53 Biomolecule: Its Role and Prognostic and Predictive Values in Cancer Therapy and Precision Medicine. Zahid Hussain Siddik, et al. Biomolecules. 2026 Jun;16(6). PMC13297438, F1
Pathway figure: Structure of p53 and its downstream effects
